L-lysine degradation via saccharopine pathway in Staphylococcus haemolyticus (strain JCSC1435)

Class: Amino-acid degradation

Sub-pathway: glutaryl-CoA from L-lysine
Step 6 of 6: Dihydrolipoyllysine-residue succinyltransferase component of 2-oxoglutarate dehydrogenase complex, gene odhB (SH1493), UniProt Q4L6C3, EC 2.3.1.61
  N(6)-[(R)-dihydrolipoyl]-L-lysyl-[protein] + succinyl-CoA = N(6)-[(R)-S(8)-succinyldihydrolipoyl]-L-lysyl-[protein] + CoA [RHEA:15213]
  Cofactors: (R)-lipoate
